Slc17a8 (MGI:MGI:3039629)
GO-CAM causal activity model. Organism: Mus musculus.

Annotated activities:
- Slc17a8 has L-glutamate uniporter activity [PMID 12384506]
- Slc17a8 acts causally upstream of or within L-glutamate transmembrane transport [PMID 12384506]
Other statements:
- Slc17a8 (located in synaptic vesicle (part of cochlear inner hair cell)) [PMID 27458190]
- Slc17a8 (located in synaptic vesicle membrane) [PMID 12384506]